A compound

Properties:
  Formula: C17H19ClN2S
  Exact mass: 318.0957
  Mol weight: 318.86

Name of this compound: Chlorpromazine
KEGG compound C06906

Comment:
  Same as: D00270

Cross-references:
  CAS: 50-53-3
  PubChem: 9123
  PDB-CCD: Z80[PDBj]
  NIKKAJI: J2.794D
